Relations of Homo sapiens TBC1D3L in Comparative Toxicogenomics Database, through Pathway Commons

TBC1D3L is affected by N(alpha)-methyl-L-tryptophan [PMID 31054353]; aristolochic acid A [PMID 33212167].